Automatic matches of the figure's words to Homo sapiens gene names (unchecked): PRKCG, PRKCB, PRKCE, PRKCA, PRKCZ, PRKCI, PRKD3, CD36, PRKCH, PRKCQ, PRKCD

Caption: Mitochondrial role in the development of insulin resistance and T2DM. This schematic shows primary mitochondrial defects to the left of the hatched line in the center of the cell and the development of mitochondrial deficits in response to environmental cues and aging to the right of the hatched line. In primary disruption in the mitochondrial metabolic capacity, FAO is diminished, fat intermediates accumulate and DAG, which appears to be the primary intermediate that then activates protein kinase C isoforms. These in turn phosphorylate and inactivate numerous kinase substrates in the insulin signaling pathway. The reduced insulin sensitivity exacerbates the metabolic perturbations by reducing glucose uptake and possibly by further down-regulation of the mitochondrial biogenesis program. The etiologies of primary mitochondrial defects are labeled 1–3. The etiologies of secondary disruption of mitochondrial dysfunction are labeled 4–7. High-fat diet can promote mitochondrial biogenesis; alternatively nutrient overload, which may include both glucose and fats, enhances both lipid intermediates that facilitate oxidative damage and impair insulin signaling. Furthermore, the nutrient overload presents excess reducing equivalents to the ETC that can result in increased ROS generation. The oxidative damage, in turn, disrupts the mitochondrial oxidative capacity, which then recapitulates the phenotype of primary mitochondrial deficits promoting insulin resistance. Ox PHOS, Mitochondrial oxidative phosphorylation.
Paper: The Role of Mitochondria in the Pathophysiology of Skeletal Muscle Insulin Resistance. Ines Pagel-Langenickel, et al. Endocr Rev. 2010 Feb;31(1):25-51. PMC2852205, Figure 1
Pathway figure: Mitochondrial role in the development of insulin resistance and T2DM
